# compound 38 [PMID: 24915291]
Type: synthetic organic

Targets:
BLK proto-oncogene, Src family tyrosine kinase [BLK] (inhibitor, inhibition, non-selective; pIC50 8.4; human; PMID 24915291)
BMX non-receptor tyrosine kinase [BMX] (inhibitor, inhibition, non-selective; pIC50 9.1; human; PMID 24915291)
Bruton tyrosine kinase [BTK] (inhibitor, inhibition; pIC50 8.4; human; PMID 24915291)
epidermal growth factor receptor [EGFR] (inhibitor, inhibition, non-selective; pIC50 8.1; human; PMID 24915291)
erb-b2 receptor tyrosine kinase 2 [ERBB2] (inhibitor, inhibition, non-selective; pIC50 8.1; human; PMID 24915291)
erb-b2 receptor tyrosine kinase 4 [ERBB4] (inhibitor, inhibition, non-selective; pIC50 8.5; human; PMID 24915291)
tec protein tyrosine kinase [TEC] (inhibitor, inhibition, non-selective; pIC50 8.2; human; PMID 24915291)
TXK tyrosine kinase [TXK] (inhibitor, inhibition, non-selective; pIC50 8.9; human; PMID 24915291)